Radil (MGI:MGI:2443088)
GO-CAM causal activity model. Organism: Mus musculus.

Annotated activities:
- Radil acts causally upstream of or within substrate adhesion-dependent cell spreading [sequence orthology: PMID 23209302]
- Radil has protein binding [physical interaction: PMID 23209302]
Other statements:
- Radil (located in microtubule) [sequence orthology: PMID 23209302]